SLC25A12 (solute carrier family 25 (mitochondrial carrier, Aralar), member 12)
Signalling relations curated in SPIKE. Organism: Homo sapiens.

- Interacts with: PELO (Y2H) [PMID 17145710, 17353931]; PHLDA3 (Y2H) [PMID 17145710, 17353931]; PNKP (Y2H) [PMID 17145710, 17353931]; RAB5IF (Y2H) [PMID 17145710, 17353931]